MNXR186527: reaction in the MetaNetX namespace

Reaction: D-glucose (MNXM1364061) + Protopanaxadiol-type-3OH-ginsenosides (MNXM744261) = 3Glc-Protopanaxadiol-ginsenosides (MNXM744288) + H2O (WATER)
Not balanced or not checked.
Compounds:
- D-glucose (MNXM1364061; chebi:4167), C6H12O6, charge 0, SMILES OC[C@H]1OC(O)[C@H](O)[C@@H](O)[C@@H]1O
- Protopanaxadiol-type-3OH-ginsenosides (MNXM744261; seedM:cpd36576), C30H51O3*, charge 0, SMILES [*]OC(C)(CCC=C(C)C)[C@H]1CC[C@]2(C)[C@@H]1[C@H](O)C[C@@H]1[C@@]3(C)CC[C@H](O)C(C)(C)[C@@H]3CC[C@]12C
- 3Glc-Protopanaxadiol-ginsenosides (MNXM744288; seedM:cpd36717), C36H61O8*, charge 0, SMILES [*]OC(C)(CCC=C(C)C)[C@H]1CC[C@]2(C)[C@@H]1[C@H](O)C[C@@H]1[C@@]3(C)CC[C@H](O[C@@H]4O[C@H](CO)[C@@H](O)[C@H](O)[C@H]4O)C(C)(C)[C@@H]3CC[C@]12C
- H2O (WATER; mnx:WATER), H2O, charge 0, SMILES [H]O[H]

The same reaction in each source database:
- ModelSEED rxn45830: H2O + 3Glc-Protopanaxadiol-ginsenosides = D-Glucose + Protopanaxadiol-type-3OH-ginsenosides
